# Nephrotic Syndrome
Organism: Homo sapiens
Source: DisGeNet, disease

Members (21):
A2M, ALB, CD2, COL1A1, COL4A1, COL4A2, F3, FGF2, GPC5, GUCA2B, HLA-DRB1, HSD11B2, IL2, NCK1, NCK2, NPHS2, SERPINC1, SERPINE1, SOD2, TF, TGFB1